Organism: Rhodococcus jostii (strain RHA1)

Member: Pyridoxal 5'-phosphate synthase subunit PdxT, gene pdxT (RHA1_ro06888), UniProt Q0S1D2, EC 4.3.3.6, 3.5.1.2
  aldehydo-D-ribose 5-phosphate + D-glyceraldehyde 3-phosphate + L-glutamine = pyridoxal 5'-phosphate + L-glutamate + phosphate + 3 H2O + H(+) [RHEA:31507]
  L-glutamine + H2O = L-glutamate + NH4(+) [RHEA:15889]
  Function: Catalyzes the hydrolysis of glutamine to glutamate and ammonia as part of the biosynthesis of pyridoxal 5'-phosphate. The resulting ammonia molecule is channeled to the active site of PdxS.
  Evidence for the pathway: by sequence model

Pathway: pyridoxal 5'-phosphate biosynthesis (cofactor biosynthesis) in Rhodococcus jostii (strain RHA1).
